E3 ubiquitin-protein ligase complex SLX5-SLX8 subunit SLX8
KEGG ortholog K22646
Symbol: SLX8
EC: 2.3.2.27

Functional classification
KEGG Orthology (KO) > Brite Hierarchies > Protein families: genetic information processing > Ubiquitin system
Enzymes > 2. Transferases > 2.3  Acyltransferases > 2.3.2  Aminoacyltransferases > 2.3.2.27  RING-type E3 ubiquitin transferase
Ubiquitin system > Ubiquitin ligases (E3) > Multi subunit type E3 > SLX5-SLX8 complex

Genes in model organisms
Saccharomyces cerevisiae (budding yeast): SLX8

Cross-references
COG: COG5574

References
Wang Z et al. Genetic analysis connects SLX5 and SLX8 to the SUMO pathway in Saccharomyces cerevisiae. Genetics 172:1499-509 (2006) doi:10.1534/genetics.105.052811
